# PLEKHO1
Organism: Homo sapiens
Identifier: Q53GL0
Protein name: Pleckstrin homology domain-containing family O member 1

Regulation collected from pathway and interaction resources:
1. CSNK2A1 (Casein kinase II subunit alpha) acts on PLEKHO1 [HPRD, Lit-BM-17, PhosphoPoint, SPIKE; PMID 10799509, 12396231]
2. Signalling regulators without a cited paper, each activates PLEKHO1: CASP3 [Wang]
3. AR (Androgen receptor) regulates transcription of PLEKHO1 [HTRIdb; PMID 20610535]
4. MYC (Myc proto-oncogene protein) regulates transcription of PLEKHO1 [HTRIdb; PMID 18414489]
5. TAL1 (T-cell acute lymphocytic leukemia protein 1) induces transcription of PLEKHO1 [DoRothEA-A, HTRI, HTRIdb, PAZAR, DoRothEA confidence A; PMID 20028976]
6. Binding partners, no direction known: CAPZA1 [ELM, LMPID; PMID 15831458, 16707503, 16987810, 20357771, 20625546, 32133840]; CAPZB [ELM, HINT, LMPID; PMID 15831458, 16707503, 16987810, 20357771, 20625546, 32133840, 33961781, 35271311]; PLEKHO1 [HINT, InnateDB, Lit-BM-17; PMID 15706351, 17942896, 18624398]; PSMC5 [IntAct, Lit-BM-17; PMID 23032291]; SMURF1 [HINT, HPRD, IntAct; PMID 18641638, 20484049, 20580715, 23032291, 15761153, 21382345]; USP7 [HPRD, SPIKE; PMID 16713569, 17145710]

Intercellular roles and location: intracellular, plasma membrane